wrt-4
Organism: Caenorhabditis elegans
Protein name: Warthog protein 4

Receptors in cell-cell communication lists:
- ptc-3 (Protein patched homolog 3): listed by Armingol 2022; Hedgehog signaling; secreted; DHH to PTCH2; literature supported